NST1 (SGD:S000005035)
Organism: Saccharomyces cerevisiae S288C
Type: Gene Ontology causal activity model

Annotated activities:
- NST1 acts in response to salt stress [mutant phenotype: PMID 11816027]
- NST1 has no recorded molecular function [no data found: GO_REF:0000015]
Other statements:
- NST1 (located in cytoplasm) [high throughput direct assay: PMID 14562095]